One subsystem of iSBO_1134, a genome-scale metabolic model of Shigella boydii Sb227: 1 reaction and 1 gene.

1. Deoxyadenylate kinase, EC 2.7.4.11, 2.7.4.13, 2.7.4.3
   ATP + DAMP ⇌ ADP + DADP  (cytosol)
   Genes: adk

Subsystem: purine metabolism